Candidate Homo sapiens genes, from OCR of the figure and alias matching: BAX, BID, CASP8, CASP3, CASP7, CASP9, NLRP3, GSDMD, AIM2, ZBP1, RIPK3, FADD, RIPK1, CTD, MLKL

Caption: Cell death programs. (A) Apoptosis: virus-induced intrinsic cellular stress stimuli, such as hypoxia, reactive oxygen species, and DNA damage, relieve the inhibition of pro-apoptotic BH3-only proteins (e.g., Bid) by anti-apoptotic Bcl-2-like proteins, resulting in the pore-forming BAX/BAK complex to oligomerize and permeabilize the mitochondria. Loss of mitochondrial membrane integrity leads to the release of cytochrome C, which promotes apoptosome formation, activating effector CASP9. Extrinsic apoptosis is triggered upon extracellular ligands, such as TRAIL, FasL, and TNF-α, binding to their respective death receptors (DR4/5, FasR, and TNFR1). Intracellular adaptor proteins recruit pro-CASP8 and -10, forming DISC. Active effector CASP8 and -10 then cleave Bid, which can also activate BAX/BAK, feeding into the intrinsic pathway. Both intrinsic and extrinsic apoptosis rely on effector caspases to activate executioners CASP3 and 7, resulting in proteolytic cleavage of cellular targets. Degradation of nucleic acids, proteins, and membranes causes internal blebbing and cell death, inhibiting viral spread. (B) Pyroptosis initiates when PRRs (e.g., Toll-like receptors [TLRs], RLRs, NOD-like receptors [NLRs], and AIM2) are activated via ligand binding, which results in inflammasome complex assembly, where activated CASP1 cleaves GSDMD to relieve the N-terminal fragment from its autoinhibitory C-terminal domain (CTD). N-terminal GSDMD oligomerizes, perforating the cellular membrane, allowing intracellular PAMPs and DAMPs to be released from the cell, which activate surrounding cells. GSDMD pores also cause an ion influx into the cell, making the cell susceptible to osmotic lysis. CASP1 cleaves pro-IL-1β into mature IL-1β, which also escapes through GSDMD pores to initiate immune cell activation. (C) Necroptosis is initiated when CASP8 is inhibited during apoptosis. RIPK3 is either auto-phosphorylated or phosphorylated by RIPK1, where it then phosphorylates MLKL, triggering MLKL oligomerization to form a pore at the cellular membrane. TLR- or ZBP1-mediated sensing of viral nucleic acids promotes activation of necroptosis during virus infection. An ion influx into the cell also ensues, leading to osmotic pressure and membrane rupture. Examples of viruses that activate corresponding cell death pathways are shown on the left. Figure was created with BioRender.com
Paper: Mammalian innate antiviral defenses: beyond
interferon. Emily A. Rex, et al. J Virol. 2025 Nov;99(11). PMC12645978, F4
Pathway figure: Cell death programs
